An enzyme class
Reactions measured:
- H2O + Met-Gly-Met-Met <-> L-Methionine + Gly-Met-Met
- H2O + Met-Pro-p-nitroanilide <-> L-Methionine + Prolyl-p-nitroanilide
- H2O + Met-Ala-Ser <-> L-Methionine + Ala-Ser

EC 3.4.11.18, methionyl aminopeptidase (SABIO-RK enzyme)
Other names: peptidase M; methionine aminopeptidase; L-methionine aminopeptidase; MAP
Class: Hydrolases > Acting on peptide bonds (peptide hydrolases) > Aminopeptidases